Pathway figure: Estrogen signaling pathway in uterine epithelium
Paper: Role of estrogen and RAS signaling in repeated implantation failure. Kwonho Hong, et al. BMB Rep. 2018 May;51(5):225-229. PMC5988576, F4
Candidate Homo sapiens genes, from OCR of the figure and alias matching: RASD1, MAP2K2, MAP2K1, MAPK1, HRAS, NRAS, ARAF, MAPK3, RAF1, BRAF, KRAS

Caption: Estrogen signaling pathway regulates RASD1 expression in uterine epithelium of control and RIF patients. In normal uterine endometrium, estrogen signals are transduced via the non-genomic action of estrogen receptor, which mediates the RAS/MEK/ERK pathway to regulate RASD1 expression for successful implantation. In RIF endometrium, decreased estrogen expression result in a reduction in the levels of RASD1 factors.
